Type: synthetic organic

Targets:
1. cathepsin B [CTSB] (inhibitor, inhibition; pKi 5.5; human; PMID 33787221)
2. cathepsin K [CTSK] (inhibitor, inhibition; pKi 6.4; human; PMID 33787221)
3. cathepsin L [CTSL] (inhibitor, inhibition; pKi 7.3; human; PMID 33787221)
4. cathepsin S [CTSS] (inhibitor, inhibition; pKi 8.7; human; PMID 33787221)

Ligand: K11777